Curated chemical-gene interactions, Comparative Toxicogenomics Database
Organism: Homo sapiens

Interactions in context:
- the compound inhibits the reaction [TGFB1 protein results in increased expression of ACTA2 protein] (PMID 16757516)
- the compound inhibits the reaction [[Phenylephrine results in increased activity of ADRA1A protein] which results in decreased transport of Potassium] (PMID 15365637)
- the compound inhibits the reaction [[Cadmium Chloride results in increased abundance of Cadmium] which results in increased secretion of CCL2 protein] (PMID 33075233)
- the compound inhibits the reaction [EGF protein inhibits the reaction [Acetaldehyde affects the localization of TJP1 protein]] (PMID 17991733)
- the compound inhibits the reaction [EGF protein results in decreased susceptibility to Acetaldehyde] (PMID 17991733)
- the compound inhibits the reaction [tributyltin promotes the reaction [Glucose results in increased secretion of INS protein]] (PMID 28180948)

Effects on cell and tissue processes:
- the compound inhibits the reaction [tributyltin results in increased positive regulation of insulin secretion involved in cellular response to glucose stimulus], in Islets of Langerhans (PMID 28180948)

Compound: Ro 32-0432 (MeSH C085989)
